Type: protein
Organism: Homo sapiens

Curated causal relations that act on it:
CDK1 (Cyclin-dependent kinase 1) up-regulates [this protein] by phosphorylation at Ser387 (PRFSPPPsPPGPCMP).
  Evidence (PMID 15367677; Homo sapiens): S387a mutant abolished [this protein] fusion protein phosphorylation by cdc2.

Regulated entity: FANCG
Identifier: O15287
Protein name: Fanconi anemia group G protein